Gene-level analysis of the serine biosynthesis, cysteine biosynthesis, and threonine biosynthesis pathways
Alterations in oral bacterial communities are associated with risk factors for oral and oropharyngeal cancer. Daniela Börnigen, et al. Sci Rep. 2017;7:17686. PMC5732161, F5

Gene-level analysis of the serine biosynthesis, cysteine biosynthesis, and threonine biosynthesis pathways. The results of our study showed significant changes in the serine biosynthesis pathway (M00020) in cancer patients as compared with healthy individuals, cysteine biosynthesis pathway (M00338) in periodontitis patients, and the threonine biosynthesis pathway (M00018) in patients with complete tooth loss. Here, these pathways are shown on a gene level by visualizing the absolute difference in relative abundances of the genes (red color scheme), revealing that most genes from these pathways have been altered in their abundance between both conditions on a gene level. Additionally, we demonstrate that some of the genes from the threonine biosynthesis are either specific for Gram-negative (green) or Gram-negative/-positive bacteria (blue), while the serine and cysteine biosynthesis pathways consists of universal genes present in eukaryotes and prokaryotes.

Possible Homo sapiens genes, matched automatically to the figure's text: THRB, PHGDH, METTL2B, THRA
